Pathway figure: Lung cancer in never smokers: Tumor immunology and challenges for immunotherapy
Paper: Lung cancer in never smokers: Tumor immunology and challenges for immunotherapy. Viviane Teixeira L. de Alencar, et al. Front Immunol. 2022;13:984349. PMC9448988, F2
Possible Homo sapiens genes, matched automatically to the figure's text: IFNG, TNF, CD4, EGFR, CD28, CXCL8
Possible Mus musculus genes, matched automatically to the figure's text: Ifng, Tnf, Cd4, Egfr, Cd28

Caption: Immune landscape in smoker and never-smoker lung cancer patients. NSCLCs from smokers have high TMB and a higher mutational smoking signature and neoantigens generation are associated with higher levels of immune infiltration, higher production of inflammatory cytokines such as IL-1beta and IL-17, higher cytolytic activity and interferon-gamma pathway signaling. On the other hand, the immune microenvironment of the non-smoking group is significantly enriched for immunosuppressive related cells, including Treg cells, suppressor CD4+ or CD8+ T cells and M2 macrophages. In addition to the lower expression of PD-L1, the interaction between PD-L2 (APCs) and PD-1 (T cells) inhibits strong B7-CD28 signals and reduces cytokine production. In particular, air pollution and oxidative stress can lead to DNA damage and ROS release by resident lung macrophages and subsequent immunopathology and tissue damage. Macrophages can be a source of proinflammatory, and pro-fibrotic cytokines and neutrophils play a role in chronic inflammation in general (CXCL8). Finally, fibroblasts respond to excessive and aberrant wound healing by entering hyperproliferation and change to a pro-fibrotic phenotype resistant to apoptosis. Figure designed using Biorender.com.
